Reaction: D-erythronate + H(+) = 4-Hydroxy-2-oxobutanoic acid + H2O
Mass and charge balanced.

The same reaction in each source database:
- SABIO-RK: D-Erythronic acid = H2O + 4-Hydroxy-2-oxobutanoic acid

Names: dihydroxy-acid dehydratase
EC numbers: 4.2.1.9 (dihydroxy-acid dehydratase)
Source identifiers: SABIO-RK 13977
MetaNetX MNXR141643
